# paralemmin-3
KEGG ortholog K27974
Symbol: PALM3

Functional classification:
* KEGG Orthology (KO) > Not Included in Pathway or Brite > Unclassified: signaling and cellular processes > Signaling proteins

Genes in model organisms:
* Homo sapiens (human): PALM3
* Mus musculus (house mouse): Palm3
* Rattus norvegicus (rat): Palm3
* Danio rerio (zebrafish): palm3

References:
* Hu B et al. The paralemmin protein family: identification of paralemmin-2, an isoform differentially spliced to AKAP2/AKAP-KL, and of palmdelphin, a more distant  cytosolic relative. Biochem Biophys Res Commun 285:1369-76 (2001) doi:10.1006/bbrc.2001.5329
* Chen X et al. A novel binding protein of single immunoglobulin IL-1 receptor-related molecule: Paralemmin-3. Biochem Biophys Res Commun 404:1029-33 (2011) doi:10.1016/j.bbrc.2010.12.104
